Organism: Caenorhabditis elegans

Member: Elongation factor G, mitochondrial, gene gfm-1, UniProt Q9XV52, EC 3.6.5.-
  GTP + H2O => GDP + phosphate + H(+) [RHEA:19669]
  Location: Mitochondrion
  Function: Mitochondrial GTPase that catalyzes the GTP-dependent ribosomal translocation step during translation elongation. During this step, the ribosome changes from the pre-translocational (PRE) to the post-translocational (POST) state as the newly formed A-site-bound peptidyl-tRNA and P-site-bound deacylated tRNA move to the P and E sites, respectively. Catalyzes the coordinated movement of the two tRNA molecules, the mRNA and conformational changes in the ribosome.
  Evidence for the pathway: by sequence model
Member: Elongation factor Ts, mitochondrial, gene tsfm-1, UniProt Q20819
  Location: Mitochondrion matrix
  Function: Associates with the EF-Tu.GDP complex and induces the exchange of GDP to GTP (PubMed:12490713). It remains bound to the aminoacyl-tRNA.EF-Tu.GTP complex up to the GTP hydrolysis stage on the ribosome. Participates in mitochondrial translation (PubMed:12490713).
  Evidence for the pathway: experimental (PMID:12490713)

Pathway: polypeptide chain elongation (protein biosynthesis) in Caenorhabditis elegans.
